ammonia oxidation II (anaerobic) (MetaCyc pathway)

5 reactions in ModelSEED biochemistry, ordered through shared intermediates.

1. Hydrazine + 2 Acceptor <=> N2 + 2 Donor-H2
  HAO (ambiguous, rxn17267; EC 1.7.99.8
2. H2O + NO + Cytochromes-C-Oxidized <=> H+ + Nitrite + Cytochromes-C-Reduced
  hydroxylamine (acceptor) reductase, rxn20286; EC 1.7.2.1
3. NH3 + NO + Donor-H2 <=> H2O + Hydrazine + Acceptor
  hydrazine hydrolase, rxn21460
4. H2O + Hydrazine + 3 Cytochromes-C-Oxidized <=> NH3 + 2 H+ + NO + 3 Cytochromes-C-Reduced
  unnamed reaction, rxn40602; EC 1.7.2.7
5. Hydrazine + 4 Cytochromes-C-Oxidized <=> 4 H+ + N2 + 4 Cytochromes-C-Reduced
  unnamed reaction, rxn47318; EC 1.7.2.8

Classes: Ammonia Oxidation; Chemoautotrophic Energy Metabolism; Nitrogen Compound Metabolism; Anaerobic Respiration; ; Inorganic Nutrient Metabolism; Generation of Precursor Metabolite and Energy; Degradation/Utilization/Assimilation